Organism: Leptospira interrogans serogroup Icterohaemorrhagiae serovar Lai (strain 56601)

Sub-pathway: GMP from XMP (L-Gln route)
Step 1 of 1: Probable GMP synthase [glutamine-hydrolyzing], gene guaA (LA_2087), UniProt Q8F4F4, EC 6.3.5.2
  XMP + L-glutamine + ATP + H2O = GMP + L-glutamate + AMP + diphosphate + 2 H(+) [RHEA:11680]

Pathway: GMP biosynthesis (purine metabolism) in Leptospira interrogans serogroup Icterohaemorrhagiae serovar Lai (strain 56601).
